L-valine biosynthesis in Yersinia pestis bv. Antiqua (strain Angola)

Class: Amino-acid biosynthesis

Sub-pathway: L-valine from pyruvate
Step 2 of 4: Ketol-acid reductoisomerase (NADP(+)), gene ilvC (YpAngola_A0493), UniProt A9R8G1, EC 1.1.1.86
  (2R)-2,3-dihydroxy-3-methylbutanoate + NADP(+) = (2S)-2-acetolactate + NADPH + H(+) [RHEA:22068]
  (2R,3R)-2,3-dihydroxy-3-methylpentanoate + NADP(+) = (S)-2-ethyl-2-hydroxy-3-oxobutanoate + NADPH + H(+) [RHEA:13493]
  Cofactors: Mg(2+)
  Function: Involved in the biosynthesis of branched-chain amino acids (BCAA). Catalyzes an alkyl-migration followed by a ketol-acid reduction of (S)-2-acetolactate (S2AL) to yield (R)-2,3-dihydroxy-isovalerate. In the isomerase reaction, S2AL is rearranged via a Mg-dependent methyl migration to produce 3-hydroxy-3-methyl-2-ketobutyrate (HMKB). In the reductase reaction, this 2-ketoacid undergoes a metal-dependent reduction by NADPH to yield (R)-2,3-dihydroxy-isovalerate.
  Evidence for the pathway: by sequence model
Step 3 of 4: Dihydroxy-acid dehydratase, gene ilvD (YpAngola_A0485), UniProt A9R8F3, EC 4.2.1.9
  (2R)-2,3-dihydroxy-3-methylbutanoate => 3-methyl-2-oxobutanoate + H2O [RHEA:24809]
  (2R,3R)-2,3-dihydroxy-3-methylpentanoate => (S)-3-methyl-2-oxopentanoate + H2O [RHEA:27694]
  Cofactors: [2Fe-2S] cluster, Mg(2+)
  Function: Functions in the biosynthesis of branched-chain amino acids. Catalyzes the dehydration of (2R,3R)-2,3-dihydroxy-3-methylpentanoate (2,3-dihydroxy-3-methylvalerate) into 2-oxo-3-methylpentanoate (2-oxo-3-methylvalerate) and of (2R)-2,3-dihydroxy-3-methylbutanoate (2,3-dihydroxyisovalerate) into 2-oxo-3-methylbutanoate (2-oxoisovalerate), the penultimate precursor to L-isoleucine and L-valine, respectively.
  Evidence for the pathway: by sequence model
